Possible Homo sapiens genes, matched automatically to the figure's text: HMGCR, SQLE, DHCR24, DHCR7
Possible Mus musculus genes, matched automatically to the figure's text: Hmgcr, Sqle, Dhcr24, Dhcr7

Caption: Schematic representation of MVA pathway. Enzymes involved or potentially involved in neurologic and psychiatric diseases are highlighted in blue circles. Autism spectrum disorder (ASD), 3-hydroxy-3-methylglutaryl Coenzyme A reductase (HMGCR); 7-dehydrocholesterol reductase (DHCR7); 24-dehydrocholesterol reductase (DHCR24), Rett syndrome (RTT); Squalene Epoxidase (SQLE); Smith–Lemli–Opitz syndrome (SLOS). Dotted arrows represent multiple enzymatic reactions. ? represents the hypothetic involvement of the indicated enzyme in the onset of the disease.
Paper: Loss of Mevalonate/Cholesterol Homeostasis in the Brain: A Focus on Autism Spectrum Disorder and Rett Syndrome. Marco Segatto, et al. Int J Mol Sci. 2019 Jul;20(13):3317. PMC6651320, F1
Pathway figure: Schematic representation of MVA pathway
